BRR1 (SGD:S000006261)
Organism: Saccharomyces cerevisiae S288C
Type: Gene Ontology causal activity model

Annotated activities:
- BRR1 acts in spliceosomal complex assembly [PMID 8861964]
- BRR1 has snRNA binding [PMID 8861964]
Other statements:
- BRR1 (part of small nuclear ribonucleoprotein complex) [PMID 8861964]